Regulated entity: MTF1
Type: protein
Organism: Homo sapiens
Identifier: Q14872
Protein name: Metal regulatory transcription factor 1

Curated causal relations that act on it:
1. LATS1 (Serine/threonine-protein kinase LATS1) down-regulates the activity of MTF1 by phosphorylation at Ser152 (EGCPRTYsTAGNLRT).
  Evidence (PMID 35027733): The Hippo pathway kinases LATS1 and LATS2 attenuate cellular responses to heavy metals through phosphorylating MTF1 the Hippo pathway kinase LATS phosphorylates and inhibits MTF1 LATS phosphorylates MTF1 at S152 and disrupts its association with the promoters of heavy metal response genes, resulting in the loss of heavy metal response gene expression
2. LATS2 (Serine/threonine-protein kinase LATS2) down-regulates the activity of MTF1 by phosphorylation at Ser152 (EGCPRTYsTAGNLRT).
  Evidence (PMID 35027733): The Hippo pathway kinases LATS1 and LATS2 attenuate cellular responses to heavy metals through phosphorylating MTF1 the Hippo pathway kinase LATS phosphorylates and inhibits MTF1 LATS phosphorylates MTF1 at S152 and disrupts its association with the promoters of heavy metal response genes, resulting in the loss of heavy metal response gene expression